Global pathway analysis was performed using metaboanalyst: MEC CT Score 1 and CT Score 2
Identification of Differential Metabolites in Chronic Suppurative Otitis Media With Non‐Targeted and Targeted Metabolomics Approach. Lidan Hu, et al. Smart Med. 2025 Sep;4(3). PMC12362737, F5

Global pathway analysis was performed using metaboanalyst: MEC CT Score 1 and CT Score 2. (A) Pathway enrichment analysis highlights the top enriched pathways between MEC CT score 1 and CT score 2 groups: (B) linoleic acid metabolism, (C) glycerolipid metabolism, (D) sphingolipid metabolism, (E) glycine, serine and threonine metabolism, and (F) pantothenate and CoA biosynthesis

Automatic matches of the figure's words to Homo sapiens gene names (unchecked): IMPACT, C2, F5
